# protein myomaker
KEGG ortholog K24577
Symbol: MYMK, TMEM8C

[Diseases]
Carey-Fineman-Ziter syndrome (H01908)

[Functional classification]
KEGG Orthology (KO) > Not Included in Pathway or Brite > Unclassified: signaling and cellular processes > Signaling proteins

[Genes in model organisms]
Homo sapiens (human): MYMK
Mus musculus (house mouse): Mymk
Rattus norvegicus (rat): Mymk
Danio rerio (zebrafish): mymk

[Cross-references]
TC: 1.N.2.1.1 1.N.2.1.3 1.N.2.1.4

[References]
Di Gioia SA et al. A defect in myoblast fusion underlies Carey-Fineman-Ziter syndrome. Nat Commun 8:16077 (2017) doi:10.1038/ncomms16077
